hsa-miR-6715b-5p
Homo sapiens, miRTarBase

Content: experimentally tested microRNA to target interactions; genes are those of the organism named

Repressed targets with strong evidence (1):
- CST4 (cystatin S): Luciferase reporter assay, Western blotting, Immunohistochemistry (IHC); PMID 34194498

Weak evidence from HITS-CLIP, PMID 19536157 (15):
HSPA4, CFAP73, TNRC6B, CKS2, ZNF394, AKR7A2, CES4A, FLVCR1, CCDC59, PPM1F, TMEM184A, LINC02693, KCNH1, TEDC1, DAO

Weak evidence from HITS-CLIP, PMID 21572407 (4):
C1RL, CCS, GMPS, TUBD1

Weak evidence from HITS-CLIP, PMID 23313552 (6):
SELENOI CLPX UBE2B ZNF865 ITPRIPL2 QNG1

Weak evidence from HITS-CLIP, PMID 23824327 (41):
- APAF1 (apoptotic peptidase activating factor 1)
- LFNG (LFNG O-fucosylpeptide 3-beta-N-acetylglucosaminyltransferase)
- TMEM132C (transmembrane protein 132C)
- CASTOR2 (cytosolic arginine sensor for mTORC1 subunit 2)
- DUXA (double homeobox A)
- CAPZA2 (capping actin protein of muscle Z-line subunit alpha 2)
- DNAH9 (dynein axonemal heavy chain 9)
- CSRP1 (cysteine and glycine rich protein 1)
- CCL16 (C-C motif chemokine ligand 16)
- SH3BP2 (SH3 domain binding protein 2)
- DSN1 (DSN1 component of MIS12 kinetochore complex)
- SAMD4A (sterile alpha motif domain containing 4A)
- GALNT17 (polypeptide N-acetylgalactosaminyltransferase 17)
- BRCC3 (BRCA1/BRCA2-containing complex subunit 3)
- ATP5F1A (ATP synthase F1 subunit alpha)
- CEP43 (centrosomal protein 43)
- NNT (nicotinamide nucleotide transhydrogenase)
- LRRC40 (leucine rich repeat containing 40)
- PPARGC1B (PPARG coactivator 1 beta)
- SGPL1 (sphingosine-1-phosphate lyase 1)
- BHMT2 (betaine--homocysteine S-methyltransferase 2)
- METTL14 (methyltransferase 14, N6-adenosine-methyltransferase non-catalytic subunit)
- DARS1 (aspartyl-tRNA synthetase 1)
- TMEM120B (transmembrane protein 120B)
- IGSF6 (immunoglobulin superfamily member 6)
- MVB12B (multivesicular body subunit 12B)
- PAFAH1B2 (platelet activating factor acetylhydrolase 1b catalytic subunit 2)
- OR7D2 (olfactory receptor family 7 subfamily D member 2)
- NANOS1 (nanos C2HC-type zinc finger 1)
- PRRG4 (proline rich and Gla domain 4)
- FAM241A (family with sequence similarity 241 member A)
- R3HDM2 (R3H domain containing 2)
- CAVIN4 (caveolae associated protein 4)
- GOLGA2 (golgin A2)
- POLR1B (RNA polymerase I subunit B)
- NUMBL (NUMB like endocytic adaptor protein)
- C1QTNF6 (C1q and TNF related 6)
- UNC5B (unc-5 netrin receptor B)
- SRRD (SRR1 domain containing)
- INKA2 (inka box actin regulator 2)
- EMC3 (ER membrane protein complex subunit 3)

Weak evidence from HITS-CLIP, PMID 24906430 (4):
- RRP36 (ribosomal RNA processing 36)
- PLCE1 (phospholipase C epsilon 1)
- SLC60A2 (solute carrier family 60 member 2)
- RNF149 (ring finger protein 149)

Weak evidence from HITS-CLIP, PMID 27418678 (1):
NOS1

Weak evidence from HITS-CLIP, PMID 28735896 (2):
NCS1, SEC14L6

Weak evidence from PAR-CLIP, PMID 20371350 (6):
- C3orf62 (chromosome 3 open reading frame 62)
- FOXC1 (forkhead box C1)
- PRIM1 (DNA primase subunit 1)
- RPL7L1 (ribosomal protein L7 like 1)
- SLC35D4 (solute carrier family 35 member D4)
- TSN (translin)

Weak evidence from PAR-CLIP, PMID 21572407 (5):
TXLNA, WARS2, DCAF7, ADH5, RUFY2

Weak evidence from PAR-CLIP, PMID 22012620 (8):
YIPF4 SFT2D2 MPLKIP CCDC80 FRK TM7SF3 GIMAP6 SIGLEC10

Weak evidence from PAR-CLIP, PMID 22100165 (1):
GLP2R

Weak evidence from PAR-CLIP, PMID 22291592 (2):
- MORC2 (MORC family CW-type zinc finger 2)
- TRMU (tRNA mitochondrial 2-thiouridylase)

Weak evidence from PAR-CLIP, PMID 23446348 (3):
- CLIC4 (CLIC family member 4)
- FBXO17 (F-box protein 17)
- SRSF2 (serine and arginine rich splicing factor 2)

Weak evidence from PAR-CLIP, PMID 23592263 (16):
TMEM214 B4GALNT4 GRK2 TRPS1 XRCC6 RIF1 MDM2 GABRB1 PER1 SGPP2 S1PR3 ZIC5 MIDN PPP1R11 AHCY RMI1

Weak evidence from PAR-CLIP, PMID 24398324 (2):
INTU, PARD6B

Weak evidence from PAR-CLIP, PMID 26701625 (15):
BBS5 FDFT1 FOXK1 HDIP1 HMGN2 LRRC58 PTMS R3HDM4 RUSF1 S100A16 SBF1 SSU72 THY1 TRMT5 ZNF460

Weak evidence from PAR-CLIP, PMID 27292025 (7):
- DUSP18 (dual specificity phosphatase 18)
- FLCN (folliculin)
- MIEF2 (mitochondrial elongation factor 2)
- PHETA1 (PH domain containing endocytic trafficking adaptor 1)
- SELENON (selenoprotein N)
- TXNL4A (thioredoxin like 4A)
- YWHAB (tyrosine 3-monooxygenase/tryptophan 5-monooxygenase activation protein beta)
